Prolactin signaling
Homo sapiens pathway, WikiPathways WP2037
Classified as: prolactin signaling pathway

Prolactin (PRL), a pleiotropic polypeptide hormone, mostly secreted by the lactotrophic cells of anterior pituitary gland and to a lesser extent expressed in numerous extra pituitary tissues such as adipose tissue, lymphocytes, blood, plasma, skin fibroblasts, mammary epithelial cells, spleen, thymus, breast, prostate and sweat glands. Prolactin has been established to be present in all vertebrates and involved in more than 300 different effects, which can be ascribed to six broad categories: (i) reproduction and lactation, (ii) growth and development, (iii) endocrinology and metabolism, (iv) brain and behaviour, (v) immunomodulation and (vi) osmoregulation. Prolactin mediates its multiple functions through prolactin receptor (PRLR), a member of class I cytokine receptor superfamily. The PRLR comprises of an extracellular ligand binding domain, a transmembrane domain and an intracellular domain. PRLR is expressed in a wide variety of tissues such as brain, mammary epithelium, liver, cerebellum and lymphocytes. Prolactin has been shown to be involved in the progression of different forms of cancer such as breast cancer and prostate cancer. Clinically, higher levels are found in patients with autoimmune diseases such as systemic lupus erythematosus, rheumatoid arthritis, psoriatic arthritis, multiple sclerosis, Reiter's syndrome and Sjogren's syndrome. Besides 23 kDa full length PRL, a 16-kDa (16K PRL) N terminal fragment of prolactin produced by the cleavage by Cathepsin D has potent antiangiogenic and vasoconstrictive role in endothelial cells. In rat pulmonary fibroblasts cells 16K PRL is found to activate NF-kB pathway. Evidences also suggested that it has definite roles in programmed cell death in endothelial cells by activating various caspases. Prolactin associates with PRLR and induces the dimerization and activation of the receptor. The signaling reactions downstream of the long receptor isoform have been studied well and little is known about prolactin actions facilitated by short isoform. Since PRLR lacks intrinsic tyrosine kinase activity, it initiates signal transduction through its associated kinases in the cytoplasmic tail. PRL signaling activate Janus kinase 2 (JAK2), mitogen activated protein kinase (MAPK), Phosphoinositide 3-kinase (PI3- kinase), Src kinase and serine/threonine kinase Nek3-vav2-Rac1 pathways through the long isoform of the receptor. The prolactin signaling through short isoform can activate different downstream cascades except JAK/STAT pathway. JAK2 phosphorylates multiple tyrosine residues of the receptor PRLR and enables the binding of downstream signaling molecules mainly signal transducer and activator of transcription (STAT) proteins. The STATs are considered as major effectors for PRL-dependent cell proliferation and gene activation, with STAT5 serving as the primary mediators. The phosphorylated STAT proteins dimmerize, translocate to the nucleus, and bind to specific DNA sequences in the promoters of PRL-induced genes, activating gene transcription. Prolactin signaling also activates MAP kinase pathways and is reported to be involved in proliferation of normal and mammary tumor cells. Prolactin also stimulates PI-3K pathway and is reported that activation of PI-3K/AKT pathway initiates cell survival of lymphoid cells. Upon prolactin stimulation, the adapter protein GAB2 phosphorylated at the tyrosine residue recruits the catalytic subunit of PI-3K. Apart from these, prolactin also regulates cytoskeletal re-organization through the activation of Rac pathway. The Prolactin receptor dependent interactions of serine/threonine kinases NEK3 with guanine nucleotide exchange factors VAV1 and VAV2 and Tec with VAV1 regulate cytoskeleton remodeling.

Please access this pathway at NetSlim database.

Proteins on this pathway have targeted assays available via the CPTAC Assay Portal

How the pathway is wired:
- CTSD -> PRL
- PRL -> PPIB
- PRL -> PRL (dashed line)
- PPIB -> PRL
- ERRB2 (ERBB2) {P} -> GRB2 {P}
- GRB2 {P} -> SOS1
- GRB2 {P} -> PTPN11 {P}
- GRB2 {P} -> PTPN6
- SOS1 -> HRAS {GTP} (dashed line)
- HRAS {GTP} -> RAF1 {P} (dashed line)
- RAF1 {P} -> MAP2K1 {P} (dashed line)
- PTPN11 {P} -> JAK2 {P} (SCF stimulates association of SH2 and SH3 domains of Crkl with Cbl in MO7e cellS)
- PTPN11 {P} -> STAT5A
- PTPN11 {P} -> GAB2 {P}
- JAK2 {P} -> PRLR
- JAK2 {P} -> JAK2 {P}
- JAK2 {P} -> PTPN11 {P} (SCF stimulates association of SH2 and SH3 domains of Crkl with Cbl in MO7e cellS)
- JAK2 {P} -> PAK1 {P}
- JAK2 {P} -> STAT5B {P} + STAT5A (SCF stimulates association of SH2 and SH3 domains of Crkl with Cbl in MO7e cellS)
- PAK1 {P} -> FLNA (dashed line)
- STAT5B {P} -> STAT5A {P} (dashed line)
- STAT5A -> STAT5B {P}
- STAT5A => STAT5A {P}
- STAT5A {P} -> STAT5A {P} (dashed line)
- GAB2 {P} -> PIK3CG
- PIK3CG -> AKT1 {P} (dashed line)
- AKT1 {P} -> MTOR {P} (dashed line)
- AKT1 {P} -> GSK3B {P} (dashed line)
- MTOR {P} -> RPS6KB1 {P} (dashed line)
- MTOR {P} -> EIF4EBP1 {P} (dashed line)
- RPS6KB1 {P} -> RPS6 {P} (dashed line)
- CISH -| PRLR
- SOCS3 -| JAK2 {P}
- SRC {P} -> PIK3R1 {P} + JAK2 {P} (dashed line)
- TEC -> VAV1 {P}
- VAV1 {P} -> RAC1 {GTP} (dashed line)
- RAC1 {GTP} -> PAK1 {P} (dashed line)
- ZAP70 {P} -> VAV1 {P} (dashed line)
- PTK2 {P} -> PXN {P} (dashed line)
- SOCS1 -| JAK2 {P}
- NEK3 -> VAV2 {P}
- NEK3 -> PXN {P}
- VAV2 {P} -> RAC1 {GTP} (dashed line)
- AGAP2 -> STAT5A
- IRS2 {P} -> PIK3R1 {P} (SCF stimulates association of SH2 and SH3 domains of Crkl with Cbl in MO7e cellS)
- STAT1 {P} -> STAT1 {P}
- SHC1 {P} -> JAK2 {P}
- SHC1 {P} -> GRB2 {P}
- NFKBIB {P} -> NFKB1 {P} (dashed line)
- NFKBIB {P} -> RELA {P} (dashed line)
- RELA {P} -> CASP3 (dashed line)
- RELA {P} -> RELA {P} (dashed line)
- RELA {P} drives transcription or translation of NOS2 RNA
- SH2B1 (FLNA) -> FLNA
- MAP2K2 {P} -> MAPK1 {P}
- PTPN1 -> STAT5B {P} (PTPN6 dephosphorylates Kit; N and C termini SH2 domain of SHP1 interacts with Tyr569 of juxtamembrane domain of c-kit in Mo7e cells, HEL cells, Ba/F3 pro-B cells)
- MAPK3 {P} -> RPS6KA2 {P} (dashed line)
- MAPK3 {P} -> MAPK1 {P} (dashed line)
- PIAS3 -> STAT5A {P}
- MAPK3 {P} -> MYC {P} + ELK1 {P} + FOS {P} (dashed line)
- PRL -> STAT5A {P}
- STAT5B drives transcription or translation of CISH RNA
- STAT5B drives transcription or translation of SOCS2 RNA
- FYN {P} -> FYN {P}
- FYN {P} -> CBL {P}
- CBL {P} -> PIK3R1 {P}

Members (76): PIK3CA, PRLR, PIK3R2, PIAS3, NOS2, NFKBIA, STAT5B, JAK1, STAT5A, SOCS2, PIK3CB, CASP3, PRL, NFKBIB, MYC, SOCS3, PPIB, PAK1, AGAP2, PTPN6, FOS, JUN, FLNA, MAPK3, RPS6KA2, CTSD, PIK3CG, NFKB1, RELA, CISH, STAT1, CBL, NEK3, GAB2, ERBB2, MAPK1, ITGB1, VAV2, IRF1, SIRPA, PPIA, RAC1, MTOR, AKT1, RPS6, MAPK9, MAPK8, GSK3B, MAPK14, EIF4EBP1, JAK2, VAV1, SHC1, GRB2, PTPN11, PIK3R1, FYN, IRS1, IRS2, ZAP70, PTPN1, RPS6KB1, PTK2, ELK1, PXN, STAT3, YWHAG, YWHAZ, SOS1, RAF1, HRAS, MAP2K2, MAP2K1, SOCS1, TEC, SRC

Linked pathways: Regulation of actin cytoskeleton; Apoptosis
Diagram labels: LEGEND; Protein; mRNA; Enzyme complex; Protein-protein interaction; Protein-protein dissociation; Leads to through unknown mechanism; Positive regulation of gene expression; Label; Negative regulation of gene expression; Auto catalysis; in skeletal myotubes; Acetylation; Deacetylation; Phosphorylation; Dephosphorylation; Sumoylation; Desumoylation; Ubiquitination; Deubiquitination; Methylation; Demethylation; Palmitoylation; Proteolytic cleavage; Transport; Induced catalysis; Translocation; Plasma membrane; Cell survival; Cytoplasm; Extracellular; Endosome; Endoplasmic reticulum; Golgi apparatus; Mitochondrion; Nucleus; Cell proliferation